Organism: Homo sapiens
Source: UniProt location, location

Members (212):
- 2, ABR, ACHE, ADCY8, ADGRL1, ARC, ARF1, ARFGEF2, ARL8A, ARL8B, ARPC2, ATP2B1, ATP2B2, BAALC, BCR, BRSK1, C22orf39, C4A, C4B, CACNG2, CADM1, CADM2, CADPS, CADPS2, CALB2, CAMK2A, CAMK2B, CAMK2N1, CAMK2N2, CBLN3, CBLN4, CD53, CDK16, CDK5, CLN3, COLQ, CPEB1, CPEB3, CPLX3, CPLX4, CRIPT, CTBP2, CTNNB1, CYFIP1, CYFIP2, DACT1, DBNL, DGKQ, DLG1, DLG2
- DLG4, DLGAP1, DLGAP2, DLGAP3, DNM2, DNMBP, DOC2A, DOK7, DSCAM, DSCAML1, DTNA, EMB, ENAH, EPS8, ERC2, FABP5, FAM107A, FARP1, FLRT2, FMR1, FRRS1L, FZD5, GAP43, GIT1, GLRA1, GLRA2, GLRA3, GLRB, GOPC, GPR37, GRAP, GRIA1, GRIN2A, GRIPAP1, GRM2, GSG1L, HCRT, HOMER1, HOMER2, HOMER3, HTR2B, IGSF9, ITGB3, ITSN1, KCNA1, KCNA2, KCNAB2, KCNB1, KCNC2, KCND2
- KIF1A, KLHL17, LGI1, LGI3, LRFN1, LRFN2, LRFN3, LYPD6, LZTS1, LZTS3, MAGI2, MAP1B, MAPK8, MKLN1, MPDZ, MPST, MYO7A, MYO9A, NDFIP1, NLGN3, NRN1, NSMF, OLFM1, OLFM2, OLFM3, PACSIN1, PDLIM4, PDZRN3, PHACTR1, PI4K2A, PICK1, PJA2, PLAA, PPP1R9A, PPP1R9B, PRIMA1, PRKCG, PRR12, PRR7, PRRT1, PRRT2, PSEN1, PTPRC, PTPRN, PTPRS, RAC1, RASGRP2, RGS12, RGS17, RIMBP2
- RIMS1, RIMS2, RIMS3, RIMS4, RPS6KB1, RTN4, SAMD4A, SARM1, SDK1, SDK2, SEPTIN11, SEPTIN3, SEPTIN4, SEPTIN8, SH3KBP1, SHANK1, SHANK2, SHARPIN, SHISA9, SIPA1L1, SLC17A6, SLC17A7, SLC17A8, SLC1A1, SLC30A3, SLC38A6, SLC6A2, SLC6A4, SLITRK1, SNAP23, SNAP25, SNCA, SNPH, SORCS2, SPHK1, SRPX2, STON2, STX1A, STXBP5, SYN1, SYN2, SYNDIG1, SYNGR3, SYNPO, SYNPR, SYP, TENM2, TLN2, TMEM240, TRIM9
- TSC22D4, TULP1, UNC13B, UNC5C, VAMP1, VAMP3, VAMP7, VWC2, VWC2L, WASF1, WHRN, ZDHHC5

Category: Synapse